Text mining of the figure suggests these Homo sapiens genes: MYLK, MYLK2, MYLK3, GTF2H1, SQSTM1, KHDRBS1, NUP62, DCTN4, BECN1

Caption: Melatonin synergizes the chemotherapeutic effect of 5-FU to inhibit the growth of gastric cancer by targeting multiple signaling pathways. Melatonin in combination 5-FU suppressed the expression level of Ki67, and inhibited the expression level of MLCK, the phosphorylation level of MLC and the expression level of p62, and promoted the expression levels of Beclin-1 and LC3B, thereby suppressed the MLCK signaling pathway and promoted autophagy signal pathway. And autophagy inhibitors 3-MA could reverse cell migration, cell invasion, the levels of MLCK expression, MLC phosphorylation and autophagy-related proteins expression.
Paper: Melatonin Potentiates Sensitivity to 5-Fluorouracil in Gastric Cancer Cells by Upregulating Autophagy and Downregulating Myosin Light-Chain Kinase. Xiaorui Shi, et al. J Cancer. 2023;14(14):2608-2618. PMC10539390, F7
Pathway figure: Melatonin Potentiates Sensitivity to 5-Fluorouracil in Gastric Cancer Cells by Upregulating Autophagy and Downregulating Myosin Light-Chain Kinase
